Organism: Arabidopsis thaliana
Source: AraCyc 15.0

Steps:
1. L-isoleucine + 2-oxoglutarate <=> L-glutamate + (S)-3-methyl-2-oxopentanoate (EC 2.6.1.42)
   enzyme: branched-chain-amino-acid transaminase, encoded by AT3G05190.1, AT5G27410.2; evidence: computational
   enzyme: branched-chain-amino-acid transaminase, encoded by Atbact-5 (AT5G65780.1); located in chloroplast; evidence: experimental, PMID 12068099
   enzyme: branched-chain amino acid aminotransferase, encoded by Atbcat-1 (AT1G10060.2); located in mitochondrion; evidence: experimental, PMID 15821880, 12088099
   enzyme: branched-chain amino acid aminotransferase, encoded by Atbcat-2 (AT1G10070.1), Atbcat-3 (AT3G49680.1); located in chloroplast; evidence: experimental, PMID 12068099
2. (S)-3-methyl-2-oxopentanoate + NAD+ + coenzyme A <=> 2-methylbutanoyl-CoA + NADH + CO2 (EC 1.2.1)
   enzyme: (S)-3-methyl-2-oxopentanoate dehydrogenase (acylating), encoded by AT1G48030.1; evidence: computational
   enzyme: branched-chain keto-acid dehydrogenase complex, encoded by AT5G09300.1 + AT3G13450.1 + BCE2 (AT3G06850.1) + LPD2 (AT3G17240.1); located in mitochondrion; evidence: experimental, PMID 14764908, 10681595
   enzyme: AT5G09300.1, encoded by AT5G09300.1; evidence: computational
3. 2-methylbutanoyl-CoA + an oxidized electron-transfer flavoprotein + H+ => (E)-2-methylcrotonoyl-CoA + a reduced electron-transfer flavoprotein (EC 1.3.8.5)
   no enzyme is linked to this step in the database
4. (E)-2-methylcrotonoyl-CoA + H2O => (2S,3S)-3-hydroxy-2-methylbutanoyl-CoA (EC 4.2.1.17)
   no enzyme is linked to this step in the database
5. NAD+ + (2S,3S)-3-hydroxy-2-methylbutanoyl-CoA => H+ + NADH + 2-methylacetoacetyl-CoA (EC 1.1.1.178)
   no enzyme is linked to this step in the database
6. 2-methylacetoacetyl-CoA + coenzyme A => propanoyl-CoA + acetyl-CoA (EC 2.3.1.9)
   no enzyme is linked to this step in the database

Genes (11): AT3G05190, ATBCAT-5, BCAT-1, BCAT-2, AT5G27410, BCAT3, mtLPD1, AT5G09300, DIN4, BCE2, mtLPD2

This is the pathway L-isoleucine degradation I

Identifier: ILEUDEG-PWY
Pathway class: L-isoleucine Degradation
Evidence: experimental
References: PMID 14764908, 15821880, 12068099, 10681595, 16666252

Summary:
In plants the branched-chain amino acids, leucine, isoleucine and valine, can be broken down. The end products of the catabolic pathways, acetyl-CoA, propionyl-CoA and acetoacetate, enter the TCA cycle to generate energy. The branched-chain amino acids promote their own degradations, but only during seed germination, senescence, or under sugar starvation. It suggests the degradation pathways provide alternative carbon sources for the plant during severe conditions. In addition, the branched-chain amino acids and their derived alpha-keto acids are cytotoxic. Thus the degradation pathways may be an important detoxification mechanism to prevent their build-up.

Degradation of the three branched-chain amino acids shares the same enzymes for the initial steps. 

All the Arabidopsis enzymes for leucine degradation have been detected in mitochondria [PMID 14764908], suggesting a mitochondrial location of the pathway. A few later step enzymes for isoleucine and valine degradation were not detected in this organelle. Rather, they were found in peroxisomes. It is possible that the degradation of isoleucine and valine spans mitochondria and peroxisomes in Arabidopsis [PMID 14764908]. In some other plants including mung bean and sunflower, isolated peroxisomes can convert labeled branched-chain amino acids to propionyl- and acetyl-CoAs. It indicates peroxisomes could be the sole location of branched-chain amino acid degradation pathways in certain species [PMID 16666252, 16667190].
